# NPHP1
Organism: Homo sapiens

Complexes listed under this subunit:
- AHI1-NPHP1 heterodimer: NPHP1, AHI1 [CORUM; PMID 23532844]